isoprene
Mus musculus, Comparative Toxicogenomics Database, MeSH C005059

Isoprene results in increased mutagenesis of gene:
- Hras, Kras (PMID 11397402)
